Caption: The transmethylation pathway is the critical supplier of methyl groups to the cell. Under normal conditions, most of the S-adenosylmethionine (SAM) generated is used in transmethylation reactions, in which SAM is converted to S-adenosyl homocysteine (SAH) by transferring the methyl group to diverse biological acceptors. SAH is then converted to homocysteine (HC) and adenosine in a reversible reaction catalyzed by SAH hydrolase. The conversion of homocysteine to methionine is an essential reaction to conserve methionine (MET), detoxify homocysteine and produce SAM. Ethanol directly or indirectly impairs the formation of SAM from MET by methionine adenosyl transferases (MAT). Alcohol also impairs the remethylation of HC to MET by both folate-dependent methionine synthase (MS) and by betaine homocysteine methyltransferase (BHMT).
Paper: Mechanisms and cell signaling in alcoholic liver disease. Juliane I. Beier, et al. Biol Chem. ;391(11):1249-1264. PMC3755482, F4
Pathway figure: Mechanisms and cell signaling in alcoholic liver disease
